Pathway figure: Cycle of frailty combines elements of body composition, nutrition, and mobility into a pathophysiologic pathway
Paper: Frailty and Its Potential Relevance to Cardiovascular Care. Mandeep Singh, et al. Mayo Clin Proc. ;83(10):1146-1153. PMC2704096, F2

Caption: Cycle of frailty combines elements of body composition, nutrition, and mobility into a pathophysiologic pathway. In this pathway, sarcopenia and poor muscle strength, by limiting mobility and physical activity, reduce total energy expenditure and nutritional intake, thereby causing weight loss and further sarcopenia. In defining frailty, involvement of musculoskeletal system is central and paramount. Loss of movement capacity frequently accelerates decline in other organ systems. From J Gerontol A Biol Sci Med Sci, with permission of the Gerontological Society of America. Copyight © 2001.
